MNXR165221: reaction in the MetaNetX namespace

Reaction: an [arsenate reductase]-L-cysteine + arsenate + H(+) = thiarsahydroxy-[arsenate reductase] + H2O
Mass and charge balanced.
Compounds:
- an [arsenate reductase]-L-cysteine (MNXM1089677; metacycM:Arsenate-Reductase-Cysteines), C3H5NOS*2, charge 0, SMILES [*]N[C@@H](CS)C([*])=O
- arsenate (MNXM1137656; chebi:48597), HAsO4, charge -2, SMILES [H]O[As](=O)([O-])[O-]
- H(+) (MNXM1; mnx:PROTON), H, charge 1, SMILES [H+]
- thiarsahydroxy-[arsenate reductase] (MNXM744051; metacycM:Thiarsahydroxy-ArsC), C3H5AsNO4S*2, charge -1, SMILES [*]N[C@@H](CS[As](=O)([O-])O)C([*])=O
- H2O (WATER; mnx:WATER), H2O, charge 0, SMILES [H]O[H]

The same reaction in each source database:
- MetaCyc RXN-21024: an [arsenate reductase]-L-cysteine + arsenate + H+ => thiarsahydroxy-[arsenate reductase] + H2O
